A KEGG ortholog group

[Reactions catalysed]
* 2'-Deoxy-5-hydroxymethylcytidine-5'-diphosphate + ADP <=> 5-Hydroxymethyldeoxycytidylate + ATP (R00140)

[Pathways]
* Pyrimidine metabolism (map00240)

[Functional classification]
* KEGG Orthology (KO) > Brite Hierarchies > Viral protein families > Viral proteins
* Enzymes > 2. Transferases > 2.7  Transferring phosphorus-containing groups > 2.7.4  Phosphotransferases with a phosphate group as acceptor > 2.7.4.12  T2-induced deoxynucleotide kinase
* Viral proteins > dsDNA viruses (phages) > Escherichia phage

This ortholog is Straboviridae T-even-induced deoxynucleotide kinase.
KEGG ortholog K19797
Symbol: gp1
EC: 2.7.4.12

[Cross-references]
* GO: 0050316

[References]
* Brush GS et al. Bacteriophage T4 deoxynucleotide kinase: gene cloning and enzyme purification. J Bacteriol 172:2935-9 (1990) PMID:2160930
